Pathway figure: Interactions between pericytes and endothelial cells
Paper: Proteolytic remodelling of the extracellular matrix by pericytes. Tina Burkhard, et al. FEBS J. 2026 May 07;293(13). PMC13326524, F1
Candidate Homo sapiens genes, from OCR of the figure and alias matching: TIMP3, PDGFB, ANGPT1, CDH2, ANGPT2, MMP9, MMP2

Caption: Schematic representation of the interactions between pericytes and endothelial cells. Physiological (A) and pathological (B) cross‐section of a capillary. (C, D) Molecular interactions between endothelial cells (ECs) and pericytes (PCs) under physiological (C) and pathological (D) conditions. Gap junctions formed by Connexin‐43 and N‐cadherins mediate PC‐EC interactions. ECs secrete paracrine factors such as PDGF‐β and ANGPT2. PDGF‐β mediates PC recruitment through PDGFRβ on PCs. PCs secrete VEGF and ANGPT1, which act as pro‐ and anti‐angiogenic factors, respectively, by binding to VEGFR and Tie‐2 on ECs. In the presence of pathological stimuli, for example oxidative stress, interactions between ECs and PCs are disrupted and the protein kinase C (PKC) signalling pathway is upregulated, thus stimulating VEGF expression and subsequent angiogenesis. There is an increased secretion of gelatinases MMP2 and MMP9 which, because of the altered MMP/TIMP‐3 ratio, cause excessive degradation of basement membrane (BM) components such as collagen IV and gap/tight junctions. The macroscopic effects summarised in (B) involve loss of gap junctions leading to PC detachment (leaving behind a so‐called ‘pericyte ghost’), and BM thickening caused by increased expression of specific extracellular matrix molecules such as fibronectin (not shown). ANGPT1, angiopoietin‐1; ANGPT2, angiopoietin‐2; MMP, matrix metalloproteinase; PDGF‐β, platelet‐derived growth factor β; PDGFRβ, platelet‐derived growth factor receptor β; ROS, reactive oxygen species; TIMP‐3, tissue inhibitor of metalloproteinase 3; VEGF, vascular endothelial growth factor; VEGFR, vascular endothelial growth factor receptor. Figure created with BioRender
